# Z-Z:*-O0:C1a+C1b-C1a+C1b
KEGG reaction class RC01957 (atom-type changes at the reaction centre, the different atoms and the matched atoms)

Substrate-product pairs
L-Selenomethionine / Selenomethionine Se-oxide

Reactions
L-Selenomethionine <=> Selenomethionine Se-oxide (R04775)
